MNXR164396: nepetalactol monooxygenase

Reaction: 7-deoxyloganetate + 3 an oxidized flavin + 4 H2O = 3 a reduced flavin + cis-trans-nepetalactol + 3 O2
Not balanced or not checked.
EC numbers: 1.14.14.161 (nepetalactol monooxygenase)

The same reaction in each source database:
- MetaCyc RXN-19643: (+)-cis,trans-nepetalactol + 3 dioxygen + 3 a reduced [NADPH-hemoprotein reductase] => 7-deoxyloganetate + 4 H2O + 3 an oxidized [NADPH-hemoprotein reductase] + H+
